Left side:
- nonanal: CHEBI:84268; formula C9H18O, charge 0; SMILES CCCCCCCCC=O
- NAD(+) [NAD(1−)]: CHEBI:57540; formula C21H26N7O14P2, charge -1; SMILES NC(=O)c1ccc[n+]([C@@H]2O[C@H](COP(=O)([O-])OP(=O)([O-])OC[C@H]3O[C@@H](n4cnc5c(N)ncnc54)[C@H](O)[C@@H]3O)[C@@H](O)[C@H]2O)c1
- H2O [water]: CHEBI:15377; formula H2O, charge 0; SMILES O
Right side:
- nonanoate: CHEBI:32361; formula C9H17O2, charge -1; SMILES CCCCCCCCC(=O)[O-]
- NADH [NADH(2−)]: CHEBI:57945; formula C21H27N7O14P2, charge -2; SMILES NC(=O)C1=CN([C@@H]2O[C@H](COP(=O)([O-])OP(=O)([O-])OC[C@H]3O[C@@H](n4cnc5c(N)ncnc54)[C@H](O)[C@@H]3O)[C@@H](O)[C@H]2O)C=CC1
- 2 x H(+) [hydron]: CHEBI:15378; formula H, charge 1; SMILES [H+]
Reaction SMILES (left to right): [H]C(=O)CCCCCCCC.NC(=O)C1=CC=C[N+]([C@@H]2O[C@H](COP(=O)([O-])OP(=O)([O-])OC[C@H]3O[C@@H](N4C=NC5=C4N=CN=C5N)[C@H](O)[C@@H]3O)[C@@H](O)[C@H]2O)=C1.[H]O[H]>>CCCCCCCCC(=O)[O-].NC(=O)C1=CN([C@@H]2O[C@H](COP(=O)([O-])OP(=O)([O-])OC[C@H]3O[C@@H](N4C=NC5=C4N=CN=C5N)[C@H](O)[C@@H]3O)[C@@H](O)[C@H]2O)C=CC1.[H+].[H+]
Status: approved, chemically balanced.

Enzymes curated in Swiss-Prot (29 proteins, 13 organisms):
- Homo sapiens (Human): ALDH1A1, Aldehyde dehydrogenase 1A1 (P00352; physiological direction left-to-right; experimental; PMID:36966166); ALDH1B1, Aldehyde dehydrogenase family 1 member B1, mitochondrial (P30837; physiological direction left-to-right; experimental; PMID:20616185); ALDH3A1, Aldehyde dehydrogenase 3A1 (P30838; physiological direction left-to-right; experimental; PMID:36966166); ALDH3B1, Aldehyde dehydrogenase family 3 member B1 (P43353; physiological direction left-to-right; experimental; PMID:17382292); ALDH7A1, Alpha-aminoadipic semialdehyde dehydrogenase (P49419; physiological direction left-to-right; experimental; PMID:20207735)
- Bos taurus (Bovine): ALDH3A1, Aldehyde dehydrogenase 3A1 (P30907; physiological direction left-to-right; by similarity); ALDH1A1, Aldehyde dehydrogenase 1A1 (P48644; physiological direction left-to-right; by similarity); ALDH1B1, Aldehyde dehydrogenase family 1 member B1, mitochondrial (P52476; physiological direction left-to-right; by similarity); ALDH3B1, Aldehyde dehydrogenase family 3 member B1 (Q1JPA0; physiological direction left-to-right; by similarity); ALDH7A1, Alpha-aminoadipic semialdehyde dehydrogenase (Q2KJC9; physiological direction left-to-right; by similarity)
- Canis lupus familiaris (Dog) (Canis familiaris): ALDH3A1, Aldehyde dehydrogenase 3A1 (A3RF36; physiological direction left-to-right; by similarity)
- Danio rerio (Zebrafish) (Brachydanio rerio): aldh7a1, Alpha-aminoadipic semialdehyde dehydrogenase (A0A8M1PLI9; physiological direction left-to-right; by similarity)
- Equus caballus (Horse): ALDH1A1, Aldehyde dehydrogenase 1A1 (P15437; physiological direction left-to-right; by similarity)
- Gallus gallus (Chicken): ALDH1A1, Aldehyde dehydrogenase 1A1 (P27463; physiological direction left-to-right; by similarity)
- Macaca fascicularis (Crab-eating macaque) (Cynomolgus monkey): ALDH1A1, Aldehyde dehydrogenase 1A1 (Q8HYE4; physiological direction left-to-right; by similarity)
- Mesocricetus auratus (Golden hamster): ALDH1A1, Aldehyde dehydrogenase 1A1 (P86886; physiological direction left-to-right; by similarity)
- Mus musculus (Mouse): Aldh1a1, Aldehyde dehydrogenase 1A1 (P24549; physiological direction left-to-right; by similarity); Aldh3a1, Aldehyde dehydrogenase 3A1 (P47739; physiological direction left-to-right; by similarity); Aldh3b1, Aldehyde dehydrogenase family 3 member B1 (Q80VQ0; physiological direction left-to-right; by similarity); Aldh1b1, Aldehyde dehydrogenase family 1 member B1, mitochondrial (Q9CZS1; physiological direction left-to-right; by similarity); Aldh7a1, Alpha-aminoadipic semialdehyde dehydrogenase (Q9DBF1; physiological direction left-to-right; by similarity)
- Oryctolagus cuniculus (Rabbit): ALDH1A1, Aldehyde dehydrogenase 1A1 (Q8MI17; physiological direction left-to-right; by similarity)
- Ovis aries (Sheep): ALDH1A1, Aldehyde dehydrogenase 1A1 (P51977; physiological direction left-to-right; by similarity)
- Pongo abelii (Sumatran orangutan) (Pongo pygmaeus abelii): ALDH1B1, Aldehyde dehydrogenase family 1 member B1, mitochondrial (Q5R6B5; physiological direction left-to-right; by similarity)
- Rattus norvegicus (Rat): Aldh3a1, Aldehyde dehydrogenase 3A1 (P11883; physiological direction left-to-right; by similarity); Aldh1a1, Aldehyde dehydrogenase 1A1 (P51647; physiological direction left-to-right; by similarity); Aldh3b1, Aldehyde dehydrogenase family 3 member B1 (Q5XI42; physiological direction left-to-right; by similarity); Aldh7a1, Alpha-aminoadipic semialdehyde dehydrogenase (Q64057; physiological direction left-to-right; by similarity); Aldh1b1, Aldehyde dehydrogenase family 1 member B1, mitochondrial (Q66HF8; physiological direction left-to-right; by similarity)

Literature: PMID:20207735

These participants make up RHEA:69759: nonanal + NAD(+) + H2O = nonanoate + NADH + 2 H(+)
Gene Ontology function: GO:0052814 medium-chain fatty aldehyde dehydrogenase (NAD+) activity
Specific form of: a medium-chain fatty aldehyde + NAD(+) + H2O = a medium-chain fatty acid + NADH + 2 H(+) (RHEA:69763)
